One subsystem of iYS1720, a genome-scale metabolic model of Salmonella pan-reactome: 11 reactions and 25 genes.

reaction | equation | compartment | EC | gene rule | PMID
Fumarate reductase | Fumarate + Menaquinol 8 -> Menaquinone 8 + Succinate | cytosol | - | FrdD [STM4340] and FrdC [STM4341] and FrdB [STM4342] and FrdA [STM4343] | -
Succinyl-CoA synthetase (ADP-forming) | ATP + CoA + Succinate <-> ADP + Phosphate + Succinyl-CoA | cytosol | 6.2.1.5 | SucC [STM0738] and SucD [STM0739] | -
Fumarate reductase | 2-Demethylmenaquinol 8 + Fumarate -> 2-Demethylmenaquinone 8 + Succinate | cytosol | 1.3.99.1 | FrdD [STM4340] and FrdC [STM4341] and FrdB [STM4342] and FrdA [STM4343] | -
Fumarase | Fumarate + H2O <-> L-Malate | cytosol | 4.2.1.2 | FumA [STM1468] or FumB [STM4300] or FumC [STM1469] or (None [STM0761] and None [STM0762]) | -
Malate dehydrogenase | L-Malate + NAD+ <-> H+ + NADH + Oxaloacetate | cytosol | 1.1.1.37, 1.1.1.299 | Mdh [STM3359] | -
Citrate synthase | Acetyl-CoA + H2O + Oxaloacetate -> Citrate + CoA + H+ | cytosol | 2.3.3.16, 2.3.3.1, 2.3.3.3 | GltA [STM0730] | -
Aconitase (half-reaction A, Citrate hydro-lyase) | Citrate <-> Cis-Aconitate + H2O | cytosol | 4.2.1.3 | AcnB [STM0158] or AcnA [STM1712] | -
Aconitase (half-reaction B, Isocitrate hydro-lyase) | Cis-Aconitate + H2O <-> Isocitrate | cytosol | 4.2.1.3 | AcnB [STM0158] or AcnA [STM1712] | -
Isocitrate dehydrogenase (NADP) | Isocitrate + NADP+ <-> 2-Oxoglutarate + CO2 + NADPH | cytosol | 1.1.1.42 | IcdA [STM1238] | -
2-Oxogluterate dehydrogenase | 2-Oxoglutarate + CoA + NAD+ -> CO2 + NADH + Succinyl-CoA | cytosol | 1.2.1.52, 2.3.1.61, 1.8.1.4, 1.2.4.2 | LpdA [STM0154] and SucA [STM0736] and SucB [STM0737] | -
Citrate lyase | Citrate -> Acetate + Oxaloacetate | cytosol | 4.1.3.6 | ((CitF [STM0621] and CitE [STM0622] and CitD [STM0623]) or (CitD2 [STM0059] and CitE2 [STM0060] and CitF2 [STM0061])) and CitX [STM0620] | -

Subsystem: Citric Acid Cycle